Pathway: malonyl-CoA biosynthesis
Organism: Citrifermentans bemidjiense (strain ATCC BAA-1014 / DSM 16622 / JCM 12645 / Bem) (Geobacter bemidjiensis)

Class: Lipid metabolism

Sub-pathway: malonyl-CoA from acetyl-CoA
Step 1 of 1: Acetyl-coenzyme A carboxylase carboxyl transferase subunit beta, gene accD (Gbem_3349), UniProt B5EAK5, EC 2.1.3.15
  N(6)-carboxybiotinyl-L-lysyl-[protein] + acetyl-CoA = N(6)-biotinyl-L-lysyl-[protein] + malonyl-CoA [RHEA:54728]
  Cofactors: Zn(2+)
  Location: Cytoplasm
  Function: Component of the acetyl coenzyme A carboxylase (ACC) complex. Biotin carboxylase (BC) catalyzes the carboxylation of biotin on its carrier protein (BCCP) and then the CO(2) group is transferred by the transcarboxylase to acetyl-CoA to form malonyl-CoA.
  Evidence for the pathway: by sequence model
